Organism: Homo sapiens

Receptors in cell-cell communication lists:
1. EPOR (Erythropoietin receptor): listed by Cellinker (via LIANA)
2. IL7R (Interleukin-7 receptor subunit alpha): listed by Cellinker (via LIANA)

Ligand: KIT
Protein name: Mast/stem cell growth factor receptor Kit